Organism: Homo sapiens

Regulation collected from pathway and interaction resources:
- AR (Androgen receptor) regulates transcription of [this gene product] [HTRIdb; PMID 20610535]
- FOXP3 (Forkhead box protein P3) regulates transcription of [this gene product] [HTRIdb; PMID 20554955]
- Binding partners, no direction known: APP [HINT, InnateDB; PMID 21244100, 21832049]

Intercellular roles and location: intracellular

Target: IQCH
Identifier: Q86VS3
Protein name: IQ domain-containing protein H